A KEGG ortholog group

Functional classification
  KEGG Orthology (KO) > Brite Hierarchies > Protein families: genetic information processing > Messenger RNA biogenesis
  KEGG Orthology (KO) > Brite Hierarchies > Protein families: genetic information processing > Ribosome biogenesis
  Enzymes > 5. Isomerases > 5.6  Isomerases altering macromolecular conformation > 5.6.2  Enzymes altering nucleic acid conformation > 5.6.2.7  DEAD-box RNA helicase
  Messenger RNA biogenesis > Prokaryotic type > Bacterial mRNA degradation factors > RNA degradosome components > Helicases
  Ribosome biogenesis > Prokaryotic type > rRNA helicases

This ortholog is ATP-dependent RNA helicase CshB.
KEGG ortholog K18692
Symbol: cshB
EC: 5.6.2.7

Genes in model organisms
  Bacillus subtilis subsp. subtilis 168: cshB

Cross-references
  COG: COG0513
  GO: 0003724

References
  Hunger K et al. Cold-induced putative DEAD box RNA helicases CshA and CshB are essential for cold adaptation and interact with cold shock protein B in Bacillus subtilis. J Bacteriol 188:240-8 (2006) doi:10.1128/JB.188.1.240-248.2006
